The Transferrin Receptor, CD71, (TFR) Family (TC 9.B.229)

Transporter Classification Database family. Class 9: Incompletely Characterized Transport Systems; subclass 9.B: Putative transport proteins.

The Transferrin Receptor, CD71, (TFR) Family Cellular uptake of iron occurs via receptor-mediated endocytosis of ligand-occupied transferrin receptors (TFR; TrR; CD71) into specialized endosomes.

Endosomal acidification leads to iron release. The apotransferrin-receptor complex is then recycled to the cell surface with a return to neutral pH and the concomitant loss of affinity of apotransferrin for its receptor. TrR is necessary for development of erythrocytes and the nervous system. A second ligand, the heditary hemochromatosis protein HFE, competes for binding with transferrin for an overlapping C-terminal binding site. It positively regulates T and B cell proliferation through iron uptake (Jabara et al. 2016). TrR acts as a receptor for new-world arenaviruses: Guanarito, Junin and Machupo viruses (Radoshitzky et al. 2008).

TFR1 mediates cellular iron uptake through clathrin-dependent endocytosis of iron-loaded transferrin. Since the number of TFR1 molecules at the cell surface is the rate-limiting step for iron entry into cells and is essential to prevent iron overload, TFR1 expression is precisely controlled at multiple levels. The latest advances in the molecular regulation of TFR1 expression and an understanding of TFR1 function beyond its canonical role in providing iron for erythroid precursors and rapidly proliferating cells has been reviewed (Gammella et al. 2017). Regulation of transferrin receptor trafficking by optineurin and its disease-associated mutants hsas been reviewed (Moharir et al. 2023).

The yeast manganese transporter, Smf1, is subject to two levels of regulation: heavy metal-induced sequestration in the cell and ubiquitination and degradation in the vacuole. Degradation requires Bsd2, a membrane protein with a PPxY motif that recruits the ubiquitin ligase Rsp5, and which plays a role in the quality control of membrane proteins that expose hydrophilic residues to the lipid bilayer. Stimpson et al. 2006 showed that degradation of Smf1 requires in addition one of a pair of related yeast proteins, Tre1 and Tre2, that also contain PPxY motifs. Tre1 can partially inhibit manganese uptake without Bsd2, but Bsd2 is required to induce Smf1 degradation. It has a relatively hydrophilic transmembrane domain and binds to Bsd2. Possibly, the Tre proteins specifically link Smf1 to the Bsd2-dependent quality control system. Their luminal domains are related to the transferrin receptor, but these are dispensable for Smf1 regulation (Stimpson et al. 2006).